Ligand: PL-3994
Type: peptide

Targets:
Guanylyl cyclase-A [Npr1] (agonist; pKi 8.0; rat; PMID 23154072)
Guanylyl cyclase-A [NPR1] (agonist, selective; pKi 9.0; human; PMID 23154072)
natriuretic peptide receptor 3 [NPR3] (agonist; pKi 8.1; human; PMID 23154072)